A KEGG ortholog group

## Pathways
  Cytoskeleton in muscle cells (map04820)

## Functional classification
  KEGG Orthology (KO) > Brite Hierarchies > Protein families: signaling and cellular processes > Domain-containing proteins not elsewhere classified
  Domain-containing proteins not elsewhere classified > LIM domain-containing proteins > FHL family proteins

This ortholog is four and a half LIM domains protein 3.
KEGG ortholog K24414
Symbol: FHL3

## Genes in model organisms
  Homo sapiens (human): FHL3
  Mus musculus (house mouse): Fhl3
  Rattus norvegicus (rat): Fhl3
  Danio rerio (zebrafish): fhl3a

## References
  Morgan MJ and Madgwick AJ. The LIM proteins FHL1 and FHL3 are expressed differently in skeletal muscle. Biochem Biophys Res Commun 255:245-50 (1999) doi:10.1006/bbrc.1999.0179
